pyrG
Bacillus subtilis 168, DBTBS 4.1

Genes
Genes Synonyms Direction Genome position Function COG ID
pyrG ctrA - 3810693..3812300 COG0504F

Operon evidence: Genome analysis
Reference: Trach K, et al. (1988)

Promoters

Binding factor Regulation Location Absolute position Binding seq.(cis-element) Experimental evidence
SigA Promoter -45:+8 3812472..3812524 AAAACGATCTTGACTTTCATAGTCGAACTATGTAGTATGTATTTTGGGCTCTT Meng Q, et al. (2004): PE

Terminator

Terminator sequence Absolute position Position from stop codon Free energy [kcal/mol] Downstream of
AAAAAGACTTGCCGTTTGTCAAAAGCGGGCAAGTCTTTTTTATTTGTTTC
     >>>>>>>>>>>>     <<<<<<<<<<<<<
3810656..3810685
8..37
-17.9
pyrG
